A drug

Properties:
* Formula: C22H31ClO2
* Exact mass: 362.2013
* Mol weight: 362.93

Efficacy:
* Androgen receptor antagonist, Estrogen receptor antagonist

Targets:
* NR3A (ESR)
* NR3C4 (AR)

Pathways of the targets:
* Estrogen signaling pathway (hsa04915)

Class:
* Antineoplastic
* DG01591  Androgen receptor antagonist

Name of this drug: Clometherone (USAN/INN)
KEGG drug D03551

Classification:
* Drug groups > Antineoplastic > DG01591  Androgen receptor antagonist
* Target-based classification of drugs > Nuclear receptors > Estrogen like receptors > Estrogen receptor > NR3A (ESR)
* Target-based classification of drugs > Nuclear receptors > Estrogen like receptors > 3-Ketosteroid receptor > NR3C4 (AR)

Comment:
* progestin

Cross-references:
* CAS: 5591-27-5
* PubChem: 47205858
* LigandBox: D03551
* NIKKAJI: J8.019E
